Organism: Homo sapiens
Source: PhosphoSitePlus regulatory sites

Modified sites with a known effect (1):
- S846 phosphorylation: LAQPINFsVSLSNSH | function: intracellular localization | process: autophagy, induced | note: assembly of COPII components at ERESs and traf?cking of associated secretory cargos | PMID 27203176

Protein: SEC16A (SEC16 homolog A, endoplasmic reticulum export factor)
Protein type: EC 3.1.3.36; Phosphatase (non-protein)
UniProt: O15027
